MNXR123466: trehalose-cis-keto-mono-mycolate O-mycolyltransferase

Reaction: alpha,alpha-trehalose + trehalose-cis-keto-di-mycolate = 2 trehalose-cis-keto-mono-mycolate
Mass and charge balanced.
Compounds:
- alpha,alpha-trehalose (MNXM1364185; chebi:16551), C12H22O11, charge 0, SMILES OC[C@H]1O[C@H](O[C@H]2O[C@H](CO)[C@@H](O)[C@H](O)[C@H]2O)[C@H](O)[C@@H](O)[C@@H]1O
- trehalose-cis-keto-di-mycolate (MNXM22160; metacycM:CPD1G-854), C184H354O17, charge 0, SMILES CCCCCCCCCCCCCCCCCCCCCCCCC(C(=O)OC[C@H]1O[C@H](O[C@H]2O[C@H](COC(=O)C(CCCCCCCCCCCCCCCCCCCCCCCC)[C@H](O)CCCCCCCCCCCCCCCCCCCC3CC3CCCCCCCCCCCCCCCCC(=O)C(C)CCCCCCCCCCCCCCCCCC)[C@@H](O)[C@H](O)[C@H]2O)[C@H](O)[C@@H](O)[C@@H]1O)[C@H](O)CCCCCCCCCCCCCCCCCCCC1CC1CCCCCCCCCCCCCCCCC(=O)C(C)CCCCCCCCCCCCCCCCCC
- trehalose-cis-keto-mono-mycolate (MNXM7828; metacycM:CPD1G-1353), C98H188O14, charge 0, SMILES CCCCCCCCCCCCCCCCCCCCCCCCC(C(=O)OC[C@H]1O[C@H](O[C@H]2O[C@H](CO)[C@@H](O)[C@H](O)[C@H]2O)[C@H](O)[C@@H](O)[C@@H]1O)[C@H](O)CCCCCCCCCCCCCCCCCCCC1CC1CCCCCCCCCCCCCCCCC(=O)C(C)CCCCCCCCCCCCCCCCCC
EC numbers: 2.3.1; 2.3.1.-

The same reaction in each source database:
- MetaCyc RXN1G-1151 (trehalose-cis-keto-mono-mycolate O-mycolyltransferase): 2 trehalose-cis-keto-mono-mycolate => trehalose-cis-keto-di-mycolate + alpha,alpha-trehalose
- ModelSEED rxn26546 (trehalose-cis-keto-mono-mycolate O-mycolyltransferase; RXN1G-1151.c): 2 trehalose-cis-keto-mono-mycolate = TRHL + trehalose-cis-keto-di-mycolate
- ModelSEED rxn26547 (trehalose-cis-keto-mono-mycolate O-mycolyltransferase; RXN1G-1151.p): 2 trehalose-cis-keto-mono-mycolate = TRHL + trehalose-cis-keto-di-mycolate
